# glucomannan degradation locus of Chitinophaga pinensis (PUL0444)

Experimentally studied polysaccharide utilization locus (dbCAN-PUL).
Substrate: glucomannan
Direction: degradation
Organism: Chitinophaga pinensis
Genome: NC_013132.1 , 7079936-7091101
Loci: Cpin_5548-Cpin_5553
Evidence: mass spectrometry, high performance anion exchange chromatography
PMID: 28069559
CAZyme families: GH19_2,GH31_4
Paper: Proteomic insights into mannan degradation and protein secretion by the forest floor bacterium Chitinophaga pinensis. 28069559, J Proteomics. 2017 Mar 6;156:63-74. doi: 10.1016/j.jprot.2017.01.003. Epub 2017 Jan 6.

Together with fungi, saprophytic bacteria are central to the decomposition and recycling of biomass in forest environments. The Bacteroidetes phylum is abundant in diverse habitats, and several species have been shown to be able to deconstruct a wide variety of complex carbohydrates. The genus Chitinophaga is often enriched in hotspots of plant and microbial biomass degradation. We present a proteomic assessment of the ability of Chitinophaga pinensis to grow on and degrade mannan polysaccharides, using an agarose plate-based method of protein collection to minimise contamination with exopolysaccharides and proteins from lysed cells, and to reflect the realistic setting of growth on a solid surface. We show that select Polysaccharide Utilisation Loci (PULs) are expressed in different growth conditions, and identify enzymes that may be involved in mannan degradation. By comparing proteomic and enzymatic profiles, we show evidence for the induced expression of enzymes and PULs in cells grown on mannan polysaccharides compared with cells grown on glucose. In addition, we show that the secretion of putative biomass-degrading enzymes during growth on glucose comprises a system for nutrient scavenging, which employs constitutively produced enzymes. SIGNIFICANCE OF THIS STUDY: Chitinophaga pinensis belongs to a bacterial genus which is prominent in microbial communities in agricultural and forest environments, where plant and fungal biomass is intensively degraded. Such degradation is hugely significant in the recycling of carbon in the natural environment, and the enzymes responsible are of biotechnological relevance in emerging technologies involving the deconstruction of plant cell wall material. The bacterium has a comparatively large genome, which includes many uncharacterised carbohydrate-active enzymes. We present the first proteomic assessment of the biomass-degrading machinery of this species, focusing on mannan, an abundant plant cell wall hemicellulose. Our findings include the identification of several novel enzymes, which are promising targets for future biochemical characterisation. In addition, the data indicate the expression of specific Polysaccharide Utilisation Loci, induced in the presence of different growth substrates. We also highlight how a constitutive secretion of enzymes which deconstruct microbial biomass likely forms part of a nutrient scavenging process.

Genes in order:

CPIN_RS27450, 1-2856 (+): CAZyme, GH31_4
CPIN_RS27455, 2967-6077 (+): transporter, TC 1.B.14.6.1
CPIN_RS27460, 6096-7658 (+): RagB/SusD family nutrient uptake outer membrane protein
CPIN_RS37120, 7688-8452 (+): hypothetical protein
CPIN_RS27470, 8670-9062 (-): hypothetical protein
CPIN_RS37125, 9163-11166 (-): CAZyme, GH19_2